SH3BP5: pathway-derived functional interactions
Reactome functional interaction network. Organism: Homo sapiens.

SH3BP5 inhibits (-) [inhibition] BLNK, BTK, CD79A, CD79B, LYN, PLCG2, SYK.
SH3BP5 is functionally linked, without direction, to [same reaction] IBTK.